Organism: Escherichia coli K-12 MG1655
General function: transcription, DNA-templated
Specific function: Transcriptional repressor of the nikABCDE operon. Is active in the presence of excessive concentrations of intracellular nickel.

## Gene Ontology
Function: DNA binding; nickel cation binding; protein-DNA complex; regulation of transcription, DNA-templated; response to nickel cation; sequence-specific DNA binding transcription factor activity; transcription, DNA-templated

Protein: Nickel-responsive regulator (nikR, b3481, UniProt P0A6Z6)